Level of organisation: Tissue
Organ: haemolymphatic fluid
Component: process peptide secretion (GO:0002790), object cardioactive peptide (fruit fly) (PR:Q9VCW0), action decreased
Upstream events: Decrease, Circulating ecdysis triggering hormone
Downstream events: Decrease, Ecdysis motor program activity

Name: Decrease, Circulating crustacean cardioactive peptide
Key event 1266, AOP-Wiki

Part of:
- Ecdysone receptor agonism leading to mortality via suppression of Ftz-f1 (AOP 4, as key event)
- Ecdysone receptor hyperactivation leading to mortality via mis-timed activation of nuclear receptor cascade (AOP 342, as key event)
- Ecdysone receptor antagonism leading to mortality via mis-timed ecdysone receptor-responsive nuclear receptor cascade (AOP 343, as key event)